Text mining of the figure suggests these Homo sapiens genes: PTPRF

Caption: Biosynthetic pathway leading to anthocyanins and flavan-3-ols. FHT, Flavanone 3-hydroxylase; ANS, anthocyanidin synthase. Because of the strict specificity of Fragaria LAR for leucocyanidin, afzelechin is not found in strawberry fruit ().
Paper: Redirection of Flavonoid Biosynthesis through the Down-Regulation of an Anthocyanidin Glucosyltransferase in Ripening Strawberry Fruit. Markus Griesser, et al. Plant Physiol. 2008 Apr;146(4):1528-1539. PMC2287331, F9
Pathway figure: Biosynthetic pathway leading to anthocyanins and flavan-3-ols
